# ath-miR400

Organism: Arabidopsis thaliana
Source: miRTarBase

Repressed targets (4):
- NG1 (AT1G62720), Pentatricopeptide repeat (PPR-like) superfamily protein: Degradome (Functional MTI (Weak)), PMID 18542052
- AT1G64580, Pentatricopeptide repeat (PPR) superfamily protein: Degradome (Functional MTI (Weak)), PMID 18542052
- RPF3 (AT1G62930), Tetratricopeptide repeat (TPR)-like superfamily protein: Degradome (Functional MTI (Weak)), PMID 18542052
- AT1G06580, Pentatricopeptide repeat (PPR) superfamily protein: Degradome (Functional MTI (Weak)), PMID 18472421; Degradome (Functional MTI (Weak)), PMID 18542052
